GNL3 (guanine nucleotide binding protein-like 3 (nucleolar))
Signalling relations curated in SPIKE. Organism: Homo sapiens.

- Upstream: ATM regulates (effect not stated) GNL3 by phosphorylation
- Downstream: GNL3 inhibits (-) TP53 by physical interaction [Tsai 2002, PMID 12464630] [Liu 2010, PMID 20664182]
- Interacts with: WRAP73 (Y2H) [PMID 17145710]; PHLDA3 (Y2H) [PMID 17145710, 17353931]; TP53 (IP) [PMID 16713569]; SMNDC1 (Y2H) [PMID 17145710, 17353931]; PSTPIP1 (Y2H) [PMID 17145710, 17353931]; ASCC2 (IP) [PMID 16169070]; CIAO1 (Y2H) [PMID 17145710, 17353931]; PPP2R5A (Y2H) [PMID 17145710]; PIK3R1 [PMID 17170431]; PIK3R2 (IP) [PMID 16963558]